Possible Homo sapiens genes, matched automatically to the figure's text: IL1B, NLRP3, HMGB1

Caption: TLR recognizes extracellular PAMPs and initiates the transcription of NLRP3, proIL-1β, and proIL-18 through the NF-κB signaling pathway, and oligomerized NLRP3, ASC and pro-caspase-1 form a multiprotein complex that activates caspase-1. Activated caspase-1 cleaves the pro-IL-1β and pro-IL-18, forming active IL-1β and IL18, which are released, and simultaneously, the active cleavage fragment of GSDMD causes cell perforation by inserting into the lipid bilayer, resulting in cell swelling and lysis, followed by the release of contents such as the cellular matrix and cytokines. Intracellular signaling mechanism of cell pyroptosis induced by PAMPs.
Paper: Cytokine storm induced by SARS-CoV-2. Peipei Song, et al. Clin Chim Acta. 2020 Oct;509:280-287. PMC7283076, F2
Pathway figure: TLR recognizes extracellular PAMPs and initiates the transcription of NLRP3, proIL-1B, and proIL-18 through the NFKB signaling pathway, and oligomerized NLRP3, ASC and pro-caspase-1 form a multiprotein complex that activates caspase-1
